Regulon: Glycine regulon
Species: Bartonella quintana str. Toulouse
Database: RegPrecise 3
Biological process: Glycine metabolism
Effector: Glycine
Regulator family: RF00504
Regulog: Glycine - Rhizobiales
Regulator type: RNA regulatory element
Size: 3 genes in 1 operons
Method: comparative genomics reconstruction; positions are relative to the first gene's start codon

Regulated operons:
- gcvT-gcvH-gcvP. Element: ATCGGAATATATTGG... at -243 (score 15.8); AAGGCAGATCTGGAA... at -137 (score 26.7). Genes: gcvT (BQ10130): Aminomethyltransferase (glycine cleavage system T protein) (EC 2.1.2.10); gcvH (BQ10120): Glycine cleavage system H protein; gcvP (BQ10110): Glycine dehydrogenase [decarboxylating] (glycine cleavage system P1 protein) (EC 1.4.4.2) / Glycine dehydrogenase [decarboxylating] (glycine cleavage system P2 protein) (EC 1.4.4.2).
